# Hydroquinone + Oxygen <=> cis,cis-4-Hydroxymuconic semialdehyde
KEGG reaction R05246

Equation
Hydroquinone + Oxygen <=> cis,cis-4-Hydroxymuconic semialdehyde

Compounds
- Oxygen (C00007, O2)
- Hydroquinone (C00530, C6H6O2)
- cis,cis-4-Hydroxymuconic semialdehyde (C06603, C6H6O4)

Substrate-product pairs
- Hydroquinone / cis,cis-4-Hydroxymuconic semialdehyde (RC01307)

Pathways
- Chlorocyclohexane and chlorobenzene degradation (map00361)
- Microbial metabolism in diverse environments (map01120)

Enzymes
- hydroquinone 1,2-dioxygenase (EC 1.13.11.66)

Orthologs
- hydroquinone 1,2-dioxygenase (linE, K15240)

Cross-references
- RHEA: 34166
